(+)-JQ1 compound
Rattus norvegicus, Comparative Toxicogenomics Database, MeSH C561695

(+)-JQ1 compound results in decreased expression of mRNA:
- Ccl5, Cxcl12, Cxcl2 (PMID 25606026)

(+)-JQ1 compound affects the expression of protein:
- Hexim1, Myc (PMID 27440272)

(+)-JQ1 compound results in increased activity of protein:
- Cyp1a1 (PMID 39580082)

Interactions in context:
- (+)-JQ1 compound inhibits the reaction [Phenylephrine results in decreased expression of ATP2A2 mRNA] (PMID 23939492)
- (+)-JQ1 compound affects the reaction [BRD4 protein binds to CCND1 promoter] (PMID 27440272)
- (+)-JQ1 compound affects the reaction [BRD4 protein binds to MYC promoter] (PMID 27440272)
- (+)-JQ1 compound inhibits the reaction [Cadmium promotes the reaction [RELA protein modified form binds to BRD4 protein]] (PMID 34392152)
- (+)-JQ1 compound inhibits the reaction [Cadmium results in increased expression of CCL2 mRNA] (PMID 34392152)
- (+)-JQ1 compound inhibits the reaction [IL1B protein results in increased expression of CCL5 mRNA] (PMID 25606026)
- (+)-JQ1 compound inhibits the reaction [HDAC1 mutant form results in increased expression of CXCL12 mRNA] (PMID 25606026)
- (+)-JQ1 compound inhibits the reaction [[HDAC1 mutant form co-treated with IL1B protein] results in increased expression of CXCL2 mRNA] (PMID 25606026)
- (+)-JQ1 compound inhibits the reaction [Cadmium results in increased expression of IL1B mRNA] (PMID 34392152)
- (+)-JQ1 compound inhibits the reaction [Cadmium results in increased expression of IL1B protein] (PMID 34392152)
- (+)-JQ1 compound inhibits the reaction [Cadmium results in increased expression of IL6 mRNA] (PMID 34392152)
- (+)-JQ1 compound promotes the reaction [Glucose results in increased secretion of INS1 protein] (PMID 27008626)
- (+)-JQ1 compound results in increased expression of and results in increased secretion of INS1 protein (PMID 27008626)
- (+)-JQ1 compound inhibits the reaction [Phenylephrine results in increased expression of NPPA mRNA] (PMID 23939492)
- (+)-JQ1 compound inhibits the reaction [Phenylephrine results in increased expression of NPPA protein] (PMID 23939492)
- (+)-JQ1 compound inhibits the reaction [Tetradecanoylphorbol Acetate results in increased expression of NPPA protein] (PMID 23939492)
- (+)-JQ1 compound inhibits the reaction [Phenylephrine results in increased expression of NPPB mRNA] (PMID 23939492)
- (+)-JQ1 compound inhibits the reaction [Cadmium results in increased expression of RELA protein] (PMID 34392152)
- (+)-JQ1 compound inhibits the reaction [Cadmium results in increased expression of TNF mRNA] (PMID 34392152)
- (+)-JQ1 compound inhibits the reaction [Cadmium results in increased expression of TNF protein] (PMID 34392152)

Effects on cell and tissue processes:
- [Oxygen deficiency co-treated with Semaxinib co-treated with (+)-JQ1 compound] results in increased apoptotic process, in Lung (PMID 26224795)
- (+)-JQ1 compound affects cell population proliferation, in Thyroid Gland, Cell Line, Transformed (PMID 27440272)
- (+)-JQ1 compound inhibits the reaction [[Oxygen deficiency co-treated with Semaxinib] results in increased cell population proliferation], in Lung (PMID 26224795)
- (+)-JQ1 compound inhibits the reaction [Glucose results in decreased fatty acid oxidation], in Pancreas, Cell Line (PMID 27008626)
- (+)-JQ1 compound results in decreased triglyceride biosynthetic process, in Pancreas, Cell Line (PMID 27008626)
